Ascorbate biosynthesis

Source: MetaCrop pathway diagram (crop plants)
Compartment: cytosol

Processes:
1. GDP + alpha-D-galactose 1-phosphate <=> P + GDP-L-galactose
   catalysed by: GDP-L-Gal:orthophosphate guanylyltransferase
2. GDP-L-galactose <=> GDP-D-mannose
   catalysed by: GDP-mannose 3,5-epimerase (EC 5.1.3.18)
3. PP + GDP-D-mannose <=> GTP + alpha-D-mannose 1-phosphate
   catalysed by: mannose-1-phosphate guanylyltransferase (EC 2.7.7.13)
4. alpha-D-mannose 1-phosphate <=> D-mannose 6-phosphate
   catalysed by: phosphomannomutase (EC 5.4.2.8)
5. D-mannose 6-phosphate <=> D-fructose 6-phosphate
   catalysed by: mannose-6-phosphate isomerase (EC 5.3.1.8)
6. myo-inositol + O2 => D-glucuronate
   catalysed by: inositol oxygenase (EC 1.13.99.1)
7. NADPH + D-glucuronate <=> NADP+ + L-gulonate
   catalysed by: glucuronate reductase (EC 1.1.1.19)
8. L-gulonate <=> L-gulono-1,4-lactone
   catalysed by: gluconolactonase (EC 3.1.1.17)
9. O2 + L-gulono-1,4-lactone => H2O2 + L-xylo-hex-3-ulonolactone
   catalysed by: L-gulonolactone oxidase (EC 1.1.3.8)
10. L-xylo-hex-3-ulonolactone => L-ascorbate
11. alpha-D-galactose 1-phosphate <=> P + alpha-D-galactose
   catalysed by: L-Gal 1-phosphate phosphatase
12. NAD+ + alpha-D-galactose <=> NADH + L-galactono-1,4-lactone
   catalysed by: 1.1.1.-
13. L-galactono-1,4-lactone + 2 ferricyto- chrome c => 2 ferrocytochrome c + L-ascorbate
   catalysed by: L-galactonolactone dehydrogenase (EC 1.3.2.3)
